PIK3CD-AS2 (Homo sapiens): relations recorded in Comparative Toxicogenomics Database

PIK3CD-AS2 is affected by Aflatoxin B2 alpha [PMID 30157460]; BKM120 [PMID 36139627]; Lactic Acid [PMID 30851411]; benzo[a]pyrene [PMID 30157460]; sotorasib [PMID 36139627]; tebuconazole [PMID 30458266]; trametinib [PMID 36139627].